*Caprolactam Degradation in Leishmania major strain Friedlin
Subsystem of OptFlux repository model iAC560, a genome-scale metabolic model of Leishmania major strain Friedlin. It holds 9 reactions and 12 genes.

1. epsilon-Caprolactone lactonohydrolase, EC 3.1.1.17
   6 Hexanolide + H2O → 6 Hydroxyhexanoic acid  (cytosol)
   Genes: LmjF26.2700

2. 6-Hydroxyhexanoate:NADP+ oxidoreductase, EC 1.1.1.2
   6 Hydroxyhexanoic acid + NADP+ → Adipate semialdehyde + H + Nicotinamide adenine dinucleotide phosphate reduced  (cytosol)
   Genes: LmjF23.0360

3. (3S)-3-hydroxyacyl-CoA hydro-lyase, EC 4.2.1.17
   5 Carboxy 2 pentenoyl CoA + H2O ⇌ 3S 3 Hydroxyadipyl CoA  (glycosome)
   Genes: LmjF18.0580 or LmjF33.2600 or LmjF32.3680

4. (S)-3-hydroxyacyl-CoA:NAD+ oxidoreductase, EC 1.1.1.35
   3S 3 Hydroxyadipyl CoA + NAD+ → 6 H + Nicotinamide adenine dinucleotide reduced + 3 Oxoadipyl CoA  (glycosome)
   Genes: LmjF33.2600 or LmjF24.2030

5. (3S)-3-hydroxyacyl-CoA hydro-lyase, EC 4.2.1.17
   5 Carboxy 2 pentenoyl CoA + H2O ⇌ 3S 3 Hydroxyadipyl CoA  (mitochondria)
   Genes: LmjF35.0360 or LmjF29.2310 or LmjF26.1550

6. (S)-3-hydroxyacyl-CoA:NAD+ oxidoreductase, EC 1.1.1.35
   3S 3 Hydroxyadipyl CoA + NAD+ → 6 H + Nicotinamide adenine dinucleotide reduced + 3 Oxoadipyl CoA  (mitochondria)
   Genes: LmjF36.1140 or LmjF26.1550

7. 3-hydroxyacyl-CoA dehydrogenase (2-Methylacetoacetyl-CoA), EC 1.1.1.35
   S 3 Hydroxy 2 methylbutyryl CoA + NAD+ ⇌ 2 Methyl 3 acetoacetyl CoA + H + Nicotinamide adenine dinucleotide reduced  (mitochondria)
   Genes: LmjF36.1140 or LmjF26.1550

8. 3-hydroxyacyl-CoA dehydrogenase, EC 1.1.1.35
   3 Hydroxy 2 methylpropanoate + NAD+ ⇌ H + S Methylmalonate semialdehyde + Nicotinamide adenine dinucleotide reduced  (mitochondria)
   Genes: LmjF36.1140 or LmjF26.1550

9. N-Cyclohexylformamide hydrolase
   H2O + N Cyclohexylformamide → Cyclohexylamine + Formate + H  (cytosol)
   Genes: LmjF26.0210 or LmjF34.2140

Genes: LmjF23.0360, LmjF26.2700, LmjF18.0580, LmjF33.2600, LmjF32.3680, LmjF35.0360, LmjF29.2310, LmjF26.1550, LmjF36.1140, LmjF24.2030, LmjF26.0210, LmjF34.2140